Compound: Formyl-N-acetyl-5-methoxykynurenamine
KEGG compound C05642

## Properties
* Formula: C13H16N2O4
* Exact mass: 264.1110
* Mol weight: 264.28

## Reactions
* Melatonin + Oxygen <=> Formyl-N-acetyl-5-methoxykynurenamine (R03628, EC 1.13.11.52)

## Pathways
* Tryptophan metabolism (map00380)

## Cross-references
* PubChem: 7953
* ChEBI: 194285 28613
* J-GLOBAL: J1.007.065A
